MNXR167916: reaction in the MetaNetX namespace

Reaction: (9Z)-octadecenoyl-CoA (MNXM1364155) + 1-O-hexadecyl-2-acetyl-sn-glycerol (MNXM145538) = 1-O-hexadecyl-2-acetyl-3-(9Z)-octadecenoyl-sn-glycerol (MNXM146049) + CoA (MNXM727276)
Mass and charge balanced.
Compounds:
- (9Z)-octadecenoyl-CoA (MNXM1364155; chebi:57387), C39H64N7O17P3S, charge -4, SMILES CCCCCCCC/C=C\CCCCCCCC(=O)SCCNC(=O)CCNC(=O)[C@H](O)C(C)(C)COP(=O)([O-])OP(=O)([O-])OC[C@H]1O[C@@H](N2C=NC3=C2N=CN=C3N)[C@H](O)[C@@H]1OP(=O)([O-])[O-]
- 1-O-hexadecyl-2-acetyl-sn-glycerol (MNXM145538; chebi:75936), C21H42O4, charge 0, SMILES CCCCCCCCCCCCCCCCOC[C@H](CO)OC(C)=O
- 1-O-hexadecyl-2-acetyl-3-(9Z)-octadecenoyl-sn-glycerol (MNXM146049; chebi:76055), C39H74O5, charge 0, SMILES CCCCCCCC/C=C\CCCCCCCC(=O)OC[C@@H](COCCCCCCCCCCCCCCCC)OC(C)=O
- CoA (MNXM727276; chebi:57287), C21H32N7O16P3S, charge -4, SMILES CC(C)(COP(=O)([O-])OP(=O)([O-])OC[C@H]1O[C@@H](N2C=NC3=C2N=CN=C3N)[C@H](O)[C@@H]1OP(=O)([O-])[O-])[C@@H](O)C(=O)NCCC(=O)NCCS

The same reaction in each source database:
- Rhea 41019: 1-O-hexadecyl-2-acetyl-sn-glycerol + (9Z)-octadecenoyl-CoA = 1-O-hexadecyl-2-acetyl-3-(9Z)-octadecenoyl-sn-glycerol + CoA
